Computed reaction pathway for the desulfinilation reaction in C4-sulfinyl-1,2,3-triazolium salts
1,2,3-Triazolium-Derived Mesoionic Carbene Ligands Bearing Chiral Sulfur-Based Moieties: Synthesis, Catalytic Properties, and Their Role in Chirality Transfer. Miguel A. Sierra, et al. ACS Omega. 2019 Aug 20;4(8):12983-12994. PMC6705200, F3

Computed reaction pathway for the desulfinilation reaction in C4-sulfinyl-1,2,3-triazolium salts. All values correspond to Gibbs energies in DCM (dichloromethane) (kcal mol–1). DFT calculations were carried out using the M06 density functional, with an ultrafine grid as implemented in Gaussian 09. Gaussian 09 performs well for main-group chemistry and noncovalent interactions. All intermediates and transition states were fully optimized in DCM solution (ε = 8.93) using the continuum method SMD. The 6-31G** basis set (BS1) was used. Final single-point calculations were performed with the 6-311++G** basis set (BS2). Transition states were identified by having one imaginary frequency in the Hessian matrix. It was confirmed that transition states connect with the corresponding intermediates by means of application of the eigenvector of the imaginary frequency and subsequent optimization of the resulting structures.
